HygY Is a Twitch Radical SAM Epimerase with Latent Dehydrogenase Activity Revealed upon Mutation of a Single Cysteine Residue
HygY Is a Twitch Radical SAM Epimerase with Latent Dehydrogenase Activity Revealed upon Mutation of a Single Cysteine Residue. Ronald A. Besandre, et al. J Am Chem Soc. ;143(37):15152-15158. PMC8611816, F1

A possible biosynthetic pathway of hygromycin B (1). The spirocyclic ortho-δ-lactone linkage in 1 is highlighted in blue. Other tandem biosynthetic pathways are also possible especially with respect to 3-N-methylation catalyzed by the highly promiscuous SAM-dependent methyltransferase HygM.,
